Glucose metabolic crosstalk and regulation in brain function and diseases
Glucose metabolic crosstalk and regulation in brain function and diseases. Shuai Zhang, et al. Prog Neurobiol. ;204:102089-102089. PMC8380002, F4

Astrocyte-neuron-oligodendrocyte energy metabolism interactions. Glucose in neurons is primarily used for ATP production and is metabolized into lactate in astrocytes. The glucose transporters (GLUTs) mediate the transportation of glucose into cells. GLUT1, located in cerebral endothelial cells, transits glucose from the blood into the brain tissue. GLUT1 also mediates the entrance of glucose into astrocytes and oligodendrocytes. Glucose is transported into neurons via GLUT3. Monocarboxylate transporters (MCTs) and connexin (Cx) contribute to astrocyte-neuron-oligodendrocyte lactate transport. MCT1 and MCT4 in astrocytes release lactate, which diffuses into neurons due to the lactate gradient and is actively taken up by neurons via the MCT2. Additionally, MCT1 in the myelin cooperates with MCT2 in the axon to translate the lactate from oligodendrocytes to neurons. Therefore, glucose and lactate, together with their transporters, contribute to the astrocyte-neuron-oligodendrocyte energy metabolism interactions. TCA, tricarboxylic acid; PPP, pentose phosphate pathway; LDH, lactate dehydrogenase.
